dicranin biosynthesis

Organisms with evidence: Ceratodon purpureus, Physcomitrium patens, Borago officinalis, Mortierella alpina
Source: MetaCyc

Reactions in order:
1. a [glycerolipid]-α-linolenate + oxygen + 2 ferrocytochrome b5 + 2 H+ => a [glycerolipid]-stearidonate + 2 ferricytochrome b5 + 2 H2O (EC 1.14.19.47; RXN-8347)
   enzyme: α-linolenoyl-lipid 6-desaturase [Ceratodon purpureus], encoded by Des6 (Q9LEM9), Acet6 (Q9LEN0)
   enzyme: α-linolenoyl-lipid 6-desaturase [Physcomitrella patens], encoded by DES6 (PHYPADRAFT_164045)
2. a [glycerolipid]-stearidonate + 2 ferrocytochrome b5 + oxygen + 2 H+ => a [glycerolipid]-dicranin + 2 ferricytochrome b5 + 2 H2O (EC 1.14.19.38; RXN-11682)
   enzyme: stearidonoyl-lipid 6-acetylenase [Ceratodon purpureus], encoded by Acet6 (Q9LEN0)
3. a [glycerolipid]-linoleate + oxygen + 2 ferrocytochrome b5 + 2 H+ => a [glycerolipid]-γ-linolenate + 2 ferricytochrome b5 + 2 H2O (EC 1.14.19.47; RXN-11680)
   enzyme: linoleoyl-lipid 6-desaturase [Borago officinalis], encoded by DES6 (O04353); located in endoplasmic reticulum membrane
   enzyme: linoleoyl-lipid 6-desaturase [Mortierella alpina], encoded by des3 (Q9UVV3)
   enzyme: linoleoyl-lipid 6-desaturase [Physcomitrella patens], encoded by DES6 (PHYPADRAFT_164045)
   enzyme: linoleoyl-lipid 6-desaturase [Ceratodon purpureus], encoded by Acet6 (Q9LEN0), Des6 (Q9LEM9)
4. a [glycerolipid]-γ-linolenate + oxygen + 2 ferrocytochrome b5 + 2 H+ => a [glycerolipid]-((9Z,12Z)-octadecadien-6-ynoate + 2 H2O + 2 ferricytochrome b5 (EC 1.14.19.38; RXN-11681)
   enzyme: γ-linolenoyl-lipid 6-acetylenase [Ceratodon purpureus], encoded by Acet6 (Q9LEN0)

Genes (4): Des6, DES6, Acet6, des3

Identifier: PWY-6603
Synonyms: dicranin biosynthesis,9,12,15-octadecatrien-6-ynoic acid biosynthesis
Pathway class: Fatty Acid Containing acetylenic bond Biosynthesis; Metabolic Clusters; Polyunsaturated Fatty Acid Biosynthesis
Expected taxonomic range: Bryophyta
